NDRG2 (Homo sapiens): relations recorded in Comparative Toxicogenomics Database
This database curates links between chemicals and genes. Its gene-to-gene pairs are inferred by rule, often only because both genes are linked to the same chemical, so the cited papers may not show a direct effect.

NDRG2 controls expression of BAX [PMID 23451161].
NDRG2 has its expression controlled by PPARG [PMID 16197558].
NDRG2 is affected by 17alpha-ethynylestradiol [PMID 16174780, 17108234, 17351261, 17555576, 17557909, 18936297 and 2 more]; 2,3,7,8-tetrachlorodibenzodioxine [PMID 21570461, 22298810]; 4,4'-sulfonyldiphenol [PMID 27685785]; 4-\{[(5,5,8,8-tetramethyl-5,6,7,8-tetrahydronaphthalen-2-yl)carbonyl]amino\}benzoic acid [PMID 16982809]; CGP 52608 [PMID 28238834]; FR900359 [PMID 37730182]; N(alpha)-methyl-L-tryptophan [PMID 31054353]; N-nitrosodimethylamine [PMID 17547211, 25380136]; Rosiglitazone [PMID 16982809]; Vitamin E [PMID 19244175]; acrylamide [PMID 32763439]; aflatoxin B1 [PMID 19770486, 22100608, 27153756]; all-trans-retinoic acid [PMID 20488242, 23724009, 23830798]; alpha phellandrene [PMID 25075043]; antimony(0) [PMID 17547211]; benzo[a]pyrene [PMID 19770486, 20106945, 27901495]; bis(2-chloroethyl) sulfide [PMID 19845377]; bis(2-ethylhexyl) phthalate [PMID 28934723, 31163220]; bisphenol A [PMID 12075121, 20170705, 25181051, 27685785, 28641223, 30903817 and 3 more]; caffeine [PMID 35688186]; ciglitazone [PMID 16197558]; cisplatin [PMID 27392435]; cocaine [PMID 15009677]; copper(II) sulfate [PMID 19549813]; crocidolite asbestos [PMID 25351596].
NDRG2 is affected by cyclosporin A [PMID 19770486, 20106945, 21632981, 25562108]; cytarabine [PMID 21198554]; dexamethasone [PMID 22733784, 25047013]; diazinon [PMID 22964155]; dipotassium bis[mu-tartrato(4-)]diantimonate(2-) trihydrate [PMID 17547211]; doxorubicin [PMID 29803840]; genistein [PMID 26865667]; hexadecanoic acid [PMID 28073184]; ivermectin [PMID 32959892]; nickel atom [PMID 24768652, 25583101]; nickel sulfate [PMID 22714537]; paracetamol [PMID 29067470, 33387578]; perfluorononanoic acid [PMID 32588087]; phenobarbital [PMID 35881160]; progesterone [PMID 21540246]; quercetin [PMID 21632981]; silicon dioxide [PMID 25351596]; sodium arsenite [PMID 25199682, 28589171, 28595984, 34032870]; sunitinib [PMID 31533062]; testosterone enanthate [PMID 17440010]; triclosan [PMID 30510588]; uranium atom [PMID 15672453]; valproic acid [PMID 15901671, 19101580, 25979313, 29154799].
NDRG2 is in a complex with RORA.